ABL2-HRAS-RIN1 complex
Homo sapiens, CORUM

The formation of this stable complex is consistent with a pathway connecting RAS proteins with the cytoplasmic functions of ABL-family tyrosine kinases through RIN1.

Functions: intracellular signal transduction
Purification: coimmunoprecipitation
Reference: PMID 15886098

Subunits (3):
- HRAS (HRas proto-oncogene, GTPase): GTPase HRas
- ABL2 (ABL proto-oncogene 2, non-receptor tyrosine kinase): Tyrosine-protein kinase ABL2
- RIN1 (Ras and Rab interactor 1): Ras and Rab interactor 1
